Ortholog: dihydroceramide fatty acyl 2-hydroxylase
KEGG ortholog K19706
Symbol: FAH
EC: 1.14.18.7

Functional classification:
  KEGG Orthology (KO) > Not Included in Pathway or Brite > Unclassified: metabolism > Enzymes with EC numbers
  Enzymes > 1. Oxidoreductases > 1.14  Acting on paired donors, with incorporation or reduction of molecular oxygen > 1.14.18  With another compound as one donor, and incorporation of one atom of oxygen into the other donor > 1.14.18.7  dihydroceramide fatty acyl 2-hydroxylase

Genes in model organisms:
  Arabidopsis thaliana (thale cress): FAH1, FAH2
  Oryza sativa japonica (Japanese rice): 4334311, 4352850

References:
  Nagano M et al. Arabidopsis sphingolipid fatty acid 2-hydroxylases (AtFAH1 and AtFAH2) are functionally differentiated in fatty acid 2-hydroxylation and stress responses. Plant Physiol 159:1138-48 (2012) doi:10.1104/pp.112.199547
